Target: Peptide transporter 2
Class: transporter
Family: SLC15 family of peptide transporters
Genes: human SLC15A2; mouse Slc15a2; rat Slc15a2

Ligands:
1. 4-AMBA (inhibitor, inhibition; pKi 2.5; human; PMID 16868651, 11751927)
2. Lys[Z(NO2)]-Lys[Z(NO2)] (inhibitor, inhibition, non-selective; pKi 8.0; human; PMID 16868651, 11751927)
3. Lys[Z(NO2)]-Pro (inhibitor, inhibition, non-selective; pKi 6.2; human; PMID 16868651, 11751927)
4. Lys[Z(NO2)]-Val (inhibitor, inhibition; pKi 7.0; human; PMID 16868651, 11751927)
5. (3,5)-[19F]2-Phe-ψ-Ala (human; PMID 32622809)
6. Ac-[13C,15N]PGP (human; PMID 33830084)
7. [11C]GlySar (non-selective; human; PMID 15781409)
8. [14C]GlySar (non-selective; human; PMID 7592745, 9610386, 11454935, 9374833, 15567297, 18713951, 18824524, 9092716, 10578127, 10748266, 24548120, 14715149, 7756356)
9. [18F]FEPPG (human; PMID 32024310)
10. [3H]GlySar (non-selective; human; PMID 22950754, 16434549, 27903454, 18367661, 27836942, 26494147)
11. [3H]mirogabalin (human; PMID 36170033)